# Tiprenolol hydrochloride (USAN)
KEGG drug D06162

Properties
Formula: C13H21NO2S. HCl
Exact mass: 291.1060
Mol weight: 291.84

Efficacy
Antiarrhythmic, beta-Adrenergic receptor antagonist

Targets
ADRB

Pathways of the targets
Neuroactive ligand-receptor interaction (hsa04080)
Adrenergic signaling in cardiomyocytes (hsa04261)

Interactions
DDI search

Class
Cardiovascular agent
DG01653  Antiarrhythmics
DG01806  Class II antiarrhythmic agent

Classification
Drug groups > Cardiovascular agent > DG01653  Antiarrhythmics > DG01806  Class II antiarrhythmic agent
Target-based classification of drugs > G Protein-coupled receptors > Rhodopsin family > Adrenaline > ADRB

Comment
Propranolol derivative

Cross-references
CAS: 39832-43-4
PubChem: 47207820
LigandBox: D06162
J-GLOBAL: J365.009J
